Organism: Homo sapiens

Ligands in cell-cell communication lists:
1. ADGRE5 (Adhesion G protein-coupled receptor E5): listed by Baccin 2019 (via LIANA), CellChatDB (via LIANA), ConnectomeDB2025, HPMR (via LIANA), ICELLNET v2, NicheNet v2, connectomeDB2020; plasma membrane ligand; PMID 23447688, 11297558, 17449467

Receptor: CD55
Protein name: Complement decay-accelerating factor